One subsystem of iCstrKCNa01FB23 (BioModels MODEL2304270005), a genome-scale metabolic model of Corynebacterium striatum: 8 reactions and 5 genes.

1. UTP-glucose-1-phosphate uridylyltransferase (irreversible), EC 2.7.7.9
   D-Glucose 1-phosphate + H+ + UTP => Diphosphate + UDPglucose  (cytosol)
   Genes: WP_086891747

2. UDPglucose 6-dehydrogenase, EC 1.1.1.22
   H2O + 2 Nicotinamide adenine dinucleotide + UDPglucose => 3 H+ + 2 Nicotinamide adenine dinucleotide - reduced + UDP-D-glucuronate  (cytosol)
   Genes: WP_086890620

3. Glucuronate isomerase (D-glucuronate), EC 5.3.1.12
   D-Glucuronate <=> D-Fructuronate  (cytosol)

4. Mannonate oxidoreductase, EC 1.1.1.57
   D-Mannonate + Nicotinamide adenine dinucleotide <=> D-Fructuronate + H+ + Nicotinamide adenine dinucleotide - reduced  (cytosol)
   Genes: WP_086891243

5. D-mannonate hydrolyase, EC 4.2.1.8
   D-Mannonate => 2-Dehydro-3-deoxy-D-gluconate + H2O  (cytosol)

6. Ribulose 5-phosphate 3-epimerase, EC 5.1.3.1
   D-Ribulose 5-phosphate <=> D-Xylulose 5-phosphate  (cytosol)
   Genes: WP_086891453

7. Xylose isomerase, EC 5.3.1.5
   D-Xylose <=> D-Xylulose  (cytosol)

8. Xylulokinase, EC 2.7.1.17
   ATP + D-Xylulose => ADP + H+ + D-Xylulose 5-phosphate  (cytosol)
   Genes: WP_086891245

Subsystem: Pentose and glucuronate interconversions